GNL2: innate immunity interactions
Curated in InnateDB. Organism: Homo sapiens.

APP interacts with GNL2 (physical association). protein array, PMID 21832049
ZC3H3 interacts with GNL2 (physical association). anti bait coimmunoprecipitation, epithelial cell, embryonic kidney cell line, PMID 26186194